Mir743 (MGI:MGI:3709841)
GO-CAM causal activity model. Organism: Mus musculus.

Annotated activities:
- Mir743 acts causally upstream of or within female sex differentiation [PMID 23946534]